Pathway: L-valine biosynthesis
Organism: Vesicomyosocius okutanii subsp. Calyptogena okutanii (strain HA)

Class: Amino-acid biosynthesis

Sub-pathway: L-valine from pyruvate
Step 2 of 4: Ketol-acid reductoisomerase (NADP(+)), gene ilvC (COSY_0413), UniProt A5CWZ1, EC 1.1.1.86
  (2R)-2,3-dihydroxy-3-methylbutanoate + NADP(+) = (2S)-2-acetolactate + NADPH + H(+) [RHEA:22068]
  (2R,3R)-2,3-dihydroxy-3-methylpentanoate + NADP(+) = (S)-2-ethyl-2-hydroxy-3-oxobutanoate + NADPH + H(+) [RHEA:13493]
  Cofactors: Mg(2+)
  Function: Involved in the biosynthesis of branched-chain amino acids (BCAA). Catalyzes an alkyl-migration followed by a ketol-acid reduction of (S)-2-acetolactate (S2AL) to yield (R)-2,3-dihydroxy-isovalerate. In the isomerase reaction, S2AL is rearranged via a Mg-dependent methyl migration to produce 3-hydroxy-3-methyl-2-ketobutyrate (HMKB). In the reductase reaction, this 2-ketoacid undergoes a metal-dependent reduction by NADPH to yield (R)-2,3-dihydroxy-isovalerate.
  Evidence for the pathway: by sequence model
Step 3 of 4: Dihydroxy-acid dehydratase, gene ilvD (COSY_0485), UniProt A5CWQ3, EC 4.2.1.9
  (2R)-2,3-dihydroxy-3-methylbutanoate => 3-methyl-2-oxobutanoate + H2O [RHEA:24809]
  (2R,3R)-2,3-dihydroxy-3-methylpentanoate => (S)-3-methyl-2-oxopentanoate + H2O [RHEA:27694]
  Cofactors: [2Fe-2S] cluster, Mg(2+)
  Function: Functions in the biosynthesis of branched-chain amino acids. Catalyzes the dehydration of (2R,3R)-2,3-dihydroxy-3-methylpentanoate (2,3-dihydroxy-3-methylvalerate) into 2-oxo-3-methylpentanoate (2-oxo-3-methylvalerate) and of (2R)-2,3-dihydroxy-3-methylbutanoate (2,3-dihydroxyisovalerate) into 2-oxo-3-methylbutanoate (2-oxoisovalerate), the penultimate precursor to L-isoleucine and L-valine, respectively.
  Evidence for the pathway: by sequence model
